Pathway figure: Basic pathway for miRNA biogenesis
Paper: MicroRNA Signaling in Embryo Development. Nicole Gross, et al. Biology (Basel). 2017 Sep;6(3):34. PMC5617922, F1
Possible Homo sapiens genes, matched automatically to the figure's text: DICER1, DGCR8, SCPEP1, DROSHA, FBXW7

Caption: Basic pathway for miRNA biogenesis. Pri-miRNA is transcribed from a miRNA gene by RNA polymerase II (Pol II). DROSHA and DiGeorge syndrome critical region gene 8 (DGCR8) then bind together to form a microprocessor complex, which cleaves pri-miRNA to pre-miRNA. Pre-miRNA is exported from the nucleus to the cytoplasm by exportin-5 (EXP-5), where DICER converts pre-miRNA to mature miRNA along with TAR RNA-binding protein (TRBP) or PACT (also known as PRKRA) and Argonaute protein (AGO). DICER, TRBP or PACT, and AGO mediate duplex separation and loading of the mature miRNA into the RISC complex (RNA-induced silencing complex), whereby the miRNA can regulate gene expression.
